Pathway figure: Model of the role of an epidermal barrier defect in tumour protection
Paper: Epidermal barrier defects link atopic dermatitis with altered skin cancer susceptibility. Sara Cipolat, et al. eLife. 2014;3:e01888. PMC4007207, F9
Text mining of the figure suggests these Homo sapiens genes: HRAS, TSLP, RAE1

Caption: EPI−/− mice lack three cornified envelope proteins, resulting in a defective epidermal barrier. Topical application of DMBA induces H-Ras mutations, as in wild-type mice. Topical TPA treatment elicits an exaggerated atopic response, characterized by altered keratinocyte differentiation and an enhanced inflammatory response. Epidermal production of TSLP and activation of the ligand-NKG2D pathway on immune cells are proposed to contribute to tumour protection.DOI: http://dx.doi.org/10.7554/eLife.01888.011
